Reaction: 1-14:0-2-lysophosphatidylcholine (MNXM1091648) + (4Z,7Z,10Z,13Z,16Z,19Z)-docosahexaenoate (MNXM7161) = Phosphatidylcholine(14:0/22:6(4Z,7Z,10Z,13Z,16Z,19Z)) (MNXM1093716) + H2O (WATER)
Not balanced or not checked.

The same reaction in each source database:
- BiGG: H+ + Cervonic acid, C22:6 n-3 + 1-14:0-2-lysophosphatidylcholine = H2O H2O + Phosphatidylcholine(14:0/22:6(4Z,7Z,10Z,13Z,16Z,19Z))

Names: Phospholipase A2 (14:0/22:6(4Z,7Z,10Z,13Z,16Z,19Z)) (phosphatidylcholine)

Source identifiers: BiGG PLA2PC_MYRS_DHA_c
MetaNetX MNXR160898
